# Glycine dehydrogenase [decarboxylating] (gcvP, PA5213); also called Glycine cleavage system P-protein, Glycine decarboxylase

Organism: Pseudomonas aeruginosa PAO1
General function: Involved in glycine dehydrogenase (decarboxylating) activity
Specific function: The glycine cleavage system catalyzes the degradation of glycine. The P protein binds the alpha-amino group of glycine through its pyridoxal phosphate cofactor; CO(2) is released and the remaining methylamine moiety is then transferred to the lipoamide cofactor of the H protein

## Reactions
Glycine + Lipoylprotein <=> S-Aminomethyldihydrolipoylprotein + Carbon dioxide
Glycine + H-protein-lipoyllysine => H-protein-S-aminomethyldihydrolipoyllysine + Carbon dioxide

## Metabolites
5,10-Methylene-THF; Ammonia; Ammonium; Carbon dioxide; Glycine; Hydrogen ion; NAD; NADH; Tetrahydrofolic acid

## Gene Ontology
Function: binding; catalytic activity; cofactor binding; glycine dehydrogenase (decarboxylating) activity; oxidoreductase activity; oxidoreductase activity, acting on the CH-NH2 group of donors; oxidoreductase activity, acting on the CH-NH2 group of donors, disulfide as acceptor; pyridoxal phosphate binding
Process: cellular amino acid and derivative metabolic process; cellular amino acid metabolic process; cellular metabolic process; glycine metabolic process; metabolic process; oxidation reduction; serine family amino acid metabolic process